MNXR158582: Carnitine O-Palmitoyltransferase

Reaction: (9Z,12Z,15Z)-octadecatrienoyl-CoA (MNXM1104785) + (R)-carnitine (MNXM1105737) = CoA (MNXM727276) + linolenoylcarnitine (MNXM744586)
Mass and charge balanced.

The same reaction in each source database:
- BiGG HMR_2711 (Carnitine O-Palmitoyltransferase): L-Carnitine + Alpha-Linolenoyl-CoA = Coenzyme A + Octadecatrienoylcarnitine
- BiGG HMR_2713 (Carnitine O-Acetyltransferase): L-Carnitine + Alpha-Linolenoyl-CoA = Coenzyme A + Octadecatrienoylcarnitine
- BiGG HMR_2859 (Carnitine O-Acetyltransferase): L-Carnitine + Alpha-Linolenoyl-CoA = Coenzyme A + Octadecatrienoylcarnitine
